Biosynthesis of siderophore group nonribosomal peptides in Acinetobacter baumannii AB5075
Subsystem of Curated model of A. baumannii AB5075 (BioModels MODEL2406250009), a genome-scale metabolic model of Acinetobacter baumannii AB5075. It holds 3 reactions and 3 genes.
The model assigns no subsystems; reactions are grouped by the KEGG pathway of their KEGG reaction, so a group may be only a fragment of its pathway.

reaction | equation | compartment | EC | gene rule | PMID
Isochorismate synthase | Chorismate <=> Isochorismate | cytosol | 5.4.4.2 | ABUW_1188 | -
Isochorismatase | H2O + Isochorismate => 2,3-Dihydro-2,3-dihydroxybenzoate + Pyruvate | cytosol | 3.3.2.1 | ABUW_1181 | -
2,3-dihydro-2,3-dihydroxybenzoate dehydrogenase | 2,3-Dihydro-2,3-dihydroxybenzoate + Nicotinamide adenine dinucleotide <=> 2,3-Dihydroxybenzoate + H+ + Nicotinamide adenine dinucleotide - reduced | cytosol | 1.3.1.28 | ABUW_2076 | -